Transferred to 3.13.2.3
EC 3.13.1.8
Class: Hydrolases > Acting on carbon-sulfur bonds > Acting on carbon-sulfur bonds

[Comment]
- Transferred entry: S-adenosyl-L-methionine hydrolase (adenosine-forming), now classified as EC 3.13.2.3, S-adenosyl-L-methionine hydrolase (adenosine-forming)

[History]
- EC 3.13.1.8 created 2018, deleted 2022
